Carboxy-terminal domain RNA polymerase II polypeptide A small phosphatase 1 (gene CTDSP1, UniProt Q9GZU7, HMDBP09429, locus 2q35); also called NLI-IF, NLI-interacting factor 3, Nuclear LIM interactor-interacting factor 3, SCP1, Small C-terminal domain phosphatase 1, Small CTD phosphatase 1

Organism: Homo sapiens
Type: enzyme
EC: 3.1.3.16
Location: Nucleus
General function: Involved in phosphatase activity
Specific function: Preferentially catalyzes the dephosphorylation of 'Ser-5' within the tandem 7 residues repeats in the C-terminal domain (CTD) of the largest RNA polymerase II subunit POLR2A. Negatively regulates RNA polymerase II transcription, possibly by controlling the transition from initiation/capping to processive transcript elongation. Recruited by REST to neuronal genes that contain RE-1 elements, leading to neuronal gene silencing in non-neuronal cells.
Domains: NIF (PF03031)

Reactions
A phosphoprotein + Water = a protein + Phosphate (experimental data)

Associated metabolites
Calcium; Phosphate; Water; Citric acid (PMID 17139284, 17016423, 10592235)

Gene Ontology
Biological process: negative regulation of neuron differentiation; negative regulation of neurogenesis; protein dephosphorylation; regulation of transcription from RNA polymerase II promoter
Cellular component: nucleus
Function: hydrolase activity; phosphoric ester hydrolase activity; phosphatase activity; catalytic activity; hydrolase activity, acting on ester bonds
Molecular function: CTD phosphatase activity; metal ion binding

References
PMID 15815621, PMID 15489334, PMID 17157258, PMID 10967134, PMID 12721286, PMID 15681389, PMID 15304220